Pathway figure: Pathways of ceramide metabolism
Paper: Synthesis, function, and therapeutic potential of glycosphingolipids. Liang Dong, et al. Front Immunol. 2025;16(NA). PMC12515973, F1

Caption: The pathways of ceramide metabolism. The de novo pathway of ceramide formation begins with the condensation of serine and palmitoyl-CoA, catalyzed by serine palmitoyltransferase. Ceramide can be phosphorylated to form ceramide-1-phosphate. Additionally, ceramide can be metabolized to sphingomyelin and glycosphingolipids through the actions of sphingomyelin synthases and glycosphingolipid synthases, respectively. Alternatively, ceramide can be hydrolyzed to sphingosine
